mitragynine
Type: natural product

Targets:
- μ receptor [Oprm1] (agonist; pEC50 6.7; mouse; PMID 27556704)
- μ receptor [OPRM1] (agonist; pEC50 9.3; human; PMID 34505767)